Lysine Metabolism in Escherichia coli CFT073
Subsystem of ic_1306, a genome-scale metabolic model of Escherichia coli CFT073. It holds 3 reactions and 3 genes.

- H2O + NAD+ + 5-Oxopentanoate <=> Glutarate + 2 H+ + NADH in the cytosol. Glutarate-semialdehyde:NAD+ oxidoreductase (EC 1.2.1.20), encoded by C_RS15260.
- ATP + CoA + Glutarate => ADP + Glutaryl-CoA mitochondria + Phosphate in the cytosol. Glutaryl-CoA synthetase (EC 6.2.1.6), encoded by C_RS03800.
- 2 H2O + NAD+ + Piperideine => 5-Aminopentanoate + H+ + NADH in the cytosol. Piperideine dehydrogenase (EC 1.5.1), encoded by C_RS18410.

Genes: C_RS15260, C_RS03800, C_RS18410